methylxanthine
Rattus norvegicus, Comparative Toxicogenomics Database, MeSH C008514

Effects on cell and tissue processes:
- ADA inhibits the reaction [Amrinone affects the reaction [methylxanthine results in increased lipid catabolic process]], in Adipose Tissue (PMID 2930584)
- Amrinone affects the reaction [methylxanthine results in increased lipid catabolic process], in Adipose Tissue (PMID 2930584)
- methylxanthine results in increased lipid catabolic process, in Adipose Tissue (PMID 2930584)
